A compound

Reactions:
Hemoglobin + Oxygen <=> this compound (R03682)

Pathways:
Porphyrin metabolism (map00860)
Metabolic pathways (map01100)
Biosynthesis of secondary metabolites (map01110)

This compound is Oxyhemoglobin.
KEGG compound C05781

Cross-references:
PubChem: 8076
ChEBI: 7861
J-GLOBAL: J300.910F
